Poly(ribitol phosphate) teichoic acid biosynthesis in Bacillus spizizenii (strain ATCC 23059 / NRRL B-14472 / W23) (Bacillus subtilis subsp. spizizenii)

Class: Cell wall biogenesis

Member: N-acetylglucosaminyldiphosphoundecaprenol N-acetyl-beta-D-mannosaminyltransferase, gene tarA (BSUW23_17555), UniProt Q8RKI7, EC 2.4.1.187
  UDP-N-acetyl-alpha-D-mannosamine + N-acetyl-alpha-D-glucosaminyl-di-trans,octa-cis-undecaprenyl diphosphate = N-acetyl-beta-D-mannosaminyl-(1->4)-N-acetyl-alpha-D-glucosaminyl di-trans,octa-cis-undecaprenyl diphosphate + UDP + H(+) [RHEA:16053]
  Evidence for the pathway: curator inference (PMID:11882717)
Member: Teichoic acid glycerol-phosphate primase, gene tarB (BSUW23_17560), UniProt Q8RKI8, EC 2.7.8.44
  N-acetyl-beta-D-mannosaminyl-(1->4)-N-acetyl-alpha-D-glucosaminyl di-trans,octa-cis-undecaprenyl diphosphate + CDP-glycerol = 4-O-[(2R)-glycerylphospho]-N-acetyl-beta-D-mannosaminyl-(1->4)-N-acetyl-alpha-D-glucosaminyl di-trans,octa-cis-undecaprenyl diphosphate + CMP + H(+) [RHEA:33815]
  Location: Cell membrane; Peripheral membrane protein; Cytoplasmic side
Member: Glycerol-3-phosphate cytidylyltransferase, gene tarD (BSUW23_17550), UniProt Q8RKI6, EC 2.7.7.39
  sn-glycerol 3-phosphate + CTP + H(+) = CDP-glycerol + diphosphate [RHEA:13361]
  Location: Cytoplasm
  Function: Catalyzes the transfer of the cytidylyl group of CTP to sn-glycerol 3-phosphate so the activated glycerol 3-phosphate can be used for teichoic acid synthesis, via incorporation into both the linkage unit by TarB and TarF.
Member: Ribitol-5-phosphate cytidylyltransferase, gene tarI (BSUW23_17565), UniProt Q8RKI9, EC 2.7.7.40
  D-ribitol 5-phosphate + CTP + H(+) = CDP-L-ribitol + diphosphate [RHEA:12456]
  Evidence for the pathway: curator inference (PMID:11882717)
Member: Ribulose-5-phosphate reductase, gene tarJ (BSUW23_17570), UniProt Q8RKJ0, EC 1.1.1.405
  D-ribitol 5-phosphate + NADP(+) = D-ribulose 5-phosphate + NADPH + H(+) [RHEA:19921]
  Cofactors: Zn(2+)
  Evidence for the pathway: curator inference (PMID:11882717)
Member: Teichoic acid ribitol-phosphate primase, gene tarK (BSUW23_17575), UniProt Q8RKJ1, EC 2.7.8.46
  4-O-[(2R)-glycerylphospho]-N-acetyl-beta-D-mannosaminyl-(1->4)-N-acetyl-alpha-D-glucosaminyl di-trans,octa-cis-undecaprenyl diphosphate + CDP-L-ribitol = 4-O-[1-D-ribitylphospho-(2R)-1-glycerylphospho]-N-acetyl-beta-D-mannosaminyl-(1->4)-N-acetyl-alpha-D-glucosaminyl di-trans,octa-cis-undecaprenyl diphosphate + CMP + H(+) [RHEA:50912] PMID:21035733
  Location: Cell membrane; Peripheral membrane protein
  Evidence for the pathway: experimental (PMID:21035733)
Member: Teichoic acid poly(ribitol-phosphate) polymerase, gene tarL (BSUW23_17580), UniProt Q8RKJ2, EC 2.7.8.47
  4-O-[1-D-ribitylphospho-(2R)-1-glycerylphospho]-N-acetyl-beta-D-mannosaminyl-(1->4)-N-acetyl-alpha-D-glucosaminyl di-trans,octa-cis-undecaprenyl diphosphate + n CDP-L-ribitol = 4-O-[(D-ribitylphospho)(n)-D-ribitylphospho-(2R)-glycerylphospho]-N-acetyl-beta-D-mannosaminyl-(1->4)-N-acetyl-alpha-D-glucosaminyl di-trans,octa-cis-undecaprenyl diphosphate + n CMP + n H(+) [RHEA:44668] PMID:21035733
  Location: Cell membrane; Peripheral membrane protein
  Function: Responsible for the polymerization of the main chain of the major teichoic acid by sequential transfer of ribitol phosphate units from CDP-ribitol to the glycerol phosphate attached to the disaccharide linkage unit. Synthesizes polymers of up to 40 ribitol phosphate units in length.
  Evidence for the pathway: experimental (PMID:21035733)
Member: Poly(ribitol-phosphate) beta-glucosyltransferase, gene tarQ (BSUW23_17465), UniProt E0U4V7, EC 2.4.1.53
  4-O-[(D-ribitylphospho)(n)-D-ribitylphospho-(2R)-glycerylphospho]-N-acetyl-beta-D-mannosaminyl-(1->4)-N-acetyl-alpha-D-glucosaminyl di-trans,octa-cis-undecaprenyl diphosphate + n UDP-alpha-D-glucose = 4-O-[(2-beta-D-glucosyl-D-ribitylphospho)(n)-D-ribitylphospho-(2R)-glycerylphospho]-N-acetyl-beta-D-mannosaminyl-(1->4)-N-acetyl-alpha-D-glucosaminyl di-trans,octa-cis-undecaprenyl diphosphate + n UDP + n H(+) [RHEA:10068] PMID:23027967
  Function: Attaches glucose residues to poly(RboP)-wall teichoic acids (WTAs).
  Evidence for the pathway: experimental (PMID:23027967)
